Reaction: [eIF5A-precursor]-deoxyhypusine:NAD+ oxidoreductase
KEGG reaction R07478

Equation
N-(4-Aminobutylidene)-[eIF5A-precursor]-lysine + NADH + H+ <=> [eIF5A-precursor]-deoxyhypusine + NAD+

Compounds
NAD+ (C00003, C21H28N7O14P2)
NADH (C00004, C21H29N7O14P2)
H+ (C00080, H)
[eIF5A-precursor]-deoxyhypusine (C07282, C11H22N4O2R2)
N-(4-Aminobutylidene)-[eIF5A-precursor]-lysine (C15854, C11H20N4O2R2)

Substrate-product pairs
NAD+ / NADH (RC00001)
[eIF5A-precursor]-deoxyhypusine / N-(4-Aminobutylidene)-[eIF5A-precursor]-lysine (RC01819)

Enzymes
deoxyhypusine synthase (EC 2.5.1.46)

Comment
the last step of multi-step reaction (see R05329, R07477+R07479+R07480+R07478)
following after R07480

Cross-references
RHEA: 52999
